Inhibition of atherosclerotic lesions by GA
Gallic acid: a dietary metabolite’s therapeutic potential in the management of atherosclerotic cardiovascular disease. Xiao-Lan Zhao, et al. Front Pharmacol. 2024;15(NA). PMC11747375, F2

Inhibition of atherosclerotic lesions by GA. Green arrows and red arrows indicate promotion and inhibition, respectively. Description: This figure illustrates how GA inhibits atherosclerotic lesions through multiple mechanisms. GA protects endothelial cells by increasing GSH levels and DNMT1 expression to reduce apoptosis, while improving mitochondrial function by inhibiting the ERK/CypD/NOX4 pathway. It also inhibits platelet activation and aggregation by suppressing thrombin activity, downregulating the PKC and p38/MAPK pathways, reducing Ca2⁺ influx, and decreasing P-selectin expression. Additionally, GA suppresses VSMC proliferation and migration by inhibiting the RhoA/CDC42 and PI3K-Akt-ERK1/2 pathways, while promoting VSMC apoptosis through the AMPK-eNOS-FAS pathway and mitigating oxidative stress caused by hydroxyl radicals (•OH). These effects collectively stabilize atherosclerotic plaques and prevent their progression. Green arrows indicate promotion, while red arrows represent inhibition

Candidate Homo sapiens genes, from OCR of the figure and alias matching: POLDIP2, NOX4, RHOA, CDC42, KSR2
